A drug group

[Class]
Metabolizing enzyme substrate

This drug group is BCHE substrate.
KEGG drug group DG02973

[Members]
D08837  Aclidinium bromide (JAN/USAN/INN)  <JP/US>
